Relations of Homo sapiens SRRM2 in PhosphoSitePlus, through Pathway Commons

SRRM2 has its phosphorylation controlled by CDK1 [PMID 15302935, 16964243, 17287340, 18220336, 18234856, 18452278 and 50 more]; CHEK1 [PMID 15302935, 16083285, 17081983, 17287340, 18187866, 18212344 and 36 more]; MTOR [PMID 15302935, 16565220, 16964243, 17081983, 17287340, 18212344 and 51 more].